3-oxo-(18Z,21Z,24Z,27Z,30Z,33Z)-hexatriacontahexaenoyl-CoA (cpd40436) in ModelSEED biochemistry

formula C57H88N7O18P3S, charge -4; SMILES CC/C=C\C/C=C\C/C=C\C/C=C\C/C=C\C/C=C\CCCCCCCCCCCCCCC(=O)CC(=O)SCCNC(=O)CCNC(=O)[C@H](O)C(C)(C)COP(=O)([O-])OP(=O)([O-])OC[C@H]1O[C@@H](n2cnc3c(N)ncnc32)[C@H](O)[C@@H]1OP(=O)([O-])[O-]; InChIKey CQOJMVGIWJUDPZ-JSNRCNKJSA-J

Synonyms: (18Z,21Z,24Z,27Z,30Z,33Z)-3-ketohexatriacontahexaenoyl-CoA(4-); (18Z,21Z,24Z,27Z,30Z,33Z)-3-ketohexatriacontahexaenoyl-coenzyme A(4-); (18Z,21Z,24Z,27Z,30Z,33Z)-3-oxohexatriacontahexaenoyl-coenzyme A(4-); 3'-phosphonatoadenosine 5'-{3-[(3R)-3-hydroxy-2,2-dimethyl-4-({3-[(2-{[(18Z,21Z,24Z,27Z,30Z,33Z)-3-oxotetratriconta-18,21,24,27,30,33-hexaenoyl]sulfanyl}ethyl)amino]-3-oxopropyl}amino)-4-oxobutyl] diphosphate}; 3-keto-(18Z,21Z,24Z,27Z,30Z,33Z)-hexatriacontahexaenoyl-CoA(4-); 3-oxo-(18Z,21Z,24Z,27Z,30Z,33Z)-hexatriacontahexaenoyl-CoA(4-); 3-oxo-C36:6(omega-3)-CoA(4-); 3-oxo-all-cis-(omega-3)-hexatriacontahexanoyl-CoA(4-)

ChEBI 74320

Formed in:
- H+ + Malonyl-CoA + (16Z,19Z,22Z,25Z,28Z,31Z)-tetratriacontahexaenoyl-CoA <=> CoA + CO2 + 3-oxo-(18Z,21Z,24Z,27Z,30Z,33Z)-hexatriacontahexaenoyl-CoA (rxn50586)
Consumed in:
- NADPH + H+ + 3-oxo-(18Z,21Z,24Z,27Z,30Z,33Z)-hexatriacontahexaenoyl-CoA <=> NADP + (3R)-hydroxy-(18Z,21Z,24Z,27Z,30Z,33Z)-hexatriacontahexaenoyl-CoA (rxn51029)